# GnRH signaling pathway - Homo sapiens (human)
KEGG pathway hsa04912
Organism: Homo sapiens (human) (Eukaryotes > Animals > Mammals > Primates)
Class: Organismal Systems > Endocrine system

Gonadotropin-releasing hormone (GnRH) secretion from the hypothalamus acts upon its receptor in the anterior pituitary to regulate the production and release of the gonadotropins, LH and FSH. The GnRHR is coupled to Gq/11 proteins to activate phospholipase C which transmits its signal to diacylglycerol (DAG) and inositol 1,4,5-trisphosphate (IP3). DAG activates the intracellular protein kinase C (PKC) pathway and IP3 stimulates release of intracellular calcium. In addition to the classical Gq/11, coupling of Gs is occasionally observed in a cell-specific fashion. Signaling downstream of protein kinase C (PKC) leads to transactivation of the epidermal growth factor (EGF) receptor and activation of mitogen-activated protein kinases (MAPKs), including extracellular-signal-regulated kinase (ERK), Jun N-terminal kinase (JNK) and p38 MAPK. Active MAPKs translocate to the nucleus, resulting in activation of transcription factors and rapid induction of early genes.

## Interactions and regulation
- GNRH1/GNRH2 activates GNRHR.
- GNRHR activates GNAS and GNA11/GNAQ.
- GNAS activates ADCY1 group (ADCY1, ADCY2, ADCY3, ADCY5, ADCY6, ADCY7, ADCY8, ADCY9, ADCY4).
- ADCY1 group is linked to PRKACA/PRKACB/PRKACG via 3',5'-Cyclic AMP.
- PRKACA/PRKACB/PRKACG activates ATF4 by phosphorylation.
- GNA11/GNAQ activates PLCB1 group (PLCB1, PLCB2, PLCB3, PLCB4).
- PLCB1 group is linked to ITPR1/ITPR2/ITPR3 via D-myo-Inositol 1,4,5-trisphosphate.
- PLCB1 group is linked to PRKCA/PRKCB/PRKCD via Diacylglycerol.
- ITPR1/ITPR2/ITPR3 is linked to CALML6 group (CALML6, CALML5, CALM1, CALM2, CALM3, CALML3, CALML4) via Calcium cation.
- CALML6 group activates CAMK2A group (CAMK2A, CAMK2B, CAMK2D, CAMK2G).
- PRKCA/PRKCB/PRKCD acts indirectly on MAP3K2 group (MAP3K2, MAP3K1, MAP3K3, MAP3K4), MAPK7, PLA2G4B group (PLA2G4B, PLA2G4E, PLA2G4F, PLA2G4D, PLA2G4A, PLA2G4C, JMJD7-PLA2G4B), PLD1/PLD2, SRC, PTK2B and MMP14.
- PRKCA/PRKCB/PRKCD activates RAF1 by phosphorylation.
- MAP3K2 group activates MAP2K3/MAP2K6 by phosphorylation.
- MAP2K3/MAP2K6 activates MAPK14 group (MAPK14, MAPK11, MAPK13, MAPK12) by phosphorylation.
- MMP14 binds MMP2.
- MMP2 activates HBEGF.
- HBEGF activates EGFR.
- EGFR activates GRB2.
- GRB2 activates SOS1/SOS2.
- SOS1/SOS2 activates HRAS/KRAS/NRAS.
- HRAS/KRAS/NRAS activates RAF1.
- RAF1 activates MAP2K1/MAP2K2 by phosphorylation.
- MAP2K1/MAP2K2 activates MAPK1/MAPK3 by phosphorylation.
- MAPK1/MAPK3 activates ELK1 and EGR1 by phosphorylation.
- SRC acts indirectly on CDC42.
- SRC activates EGFR by phosphorylation.
- SRC indirectly activates HRAS/KRAS/NRAS.
- CDC42 acts indirectly on MAP3K1.
- MAP3K1 activates MAP2K7/MAP2K4 by phosphorylation.
- MAP2K7/MAP2K4 activates MAPK8/MAPK9/MAPK10 by phosphorylation.
- MAPK8/MAPK9/MAPK10 activates JUN by phosphorylation.

## Genes
- PLA2G4B (100137049): phospholipase A2 group IVB [K16342; EC 3.1.1.4]
- ADCY1 (107): adenylate cyclase 1 [K08041; EC 4.6.1.1]
- MAP3K2 (10746): mitogen-activated protein kinase kinase kinase 2 [K04420; EC 2.7.11.25]
- ADCY2 (108): adenylate cyclase 2 [K08042; EC 4.6.1.1]
- CGA (1081): glycoprotein hormones, alpha polypeptide [K08522]
- ADCY3 (109): adenylate cyclase 3 [K08043; EC 4.6.1.1]
- ADCY5 (111): adenylate cyclase 5 [K08045; EC 4.6.1.1]
- ADCY6 (112): adenylate cyclase 6 [K08046; EC 4.6.1.1]
- ADCY7 (113): adenylate cyclase 7 [K08047; EC 4.6.1.1]
- ADCY8 (114): adenylate cyclase 8 [K08048; EC 4.6.1.1]
- ADCY9 (115): adenylate cyclase 9 [K08049; EC 4.6.1.1]
- PLA2G4E (123745): phospholipase A2 group IVE [K16342; EC 3.1.1.4]
- MAPK14 (1432): mitogen-activated protein kinase 14 [K04441; EC 2.7.11.24]
- CALML6 (163688): calmodulin like 6 [K02183]
- HBEGF (1839): heparin binding EGF like growth factor [K08523]
- EGFR (1956): epidermal growth factor receptor [K04361; EC 2.7.10.1]
- EGR1 (1958): early growth response 1 [K09203]
- ADCY4 (196883): adenylate cyclase 4 [K08044; EC 4.6.1.1]
- ELK1 (2002): ETS transcription factor ELK1 [K04375]
- PTK2B (2185): protein tyrosine kinase 2 beta [K05871; EC 2.7.10.2]
- PLCB1 (23236): phospholipase C beta 1 [K05858; EC 3.1.4.11]
- FSHB (2488): follicle stimulating hormone subunit beta [K05250]
- PLA2G4F (255189): phospholipase A2 group IVF [K16342; EC 3.1.1.4]
- GNA11 (2767): G protein subunit alpha 11 [K04635]
- GNAQ (2776): G protein subunit alpha q [K04634]
- GNAS (2778): GNAS complex locus [K04632]
- GNRH1 (2796): gonadotropin releasing hormone 1 [K05252]
- GNRH2 (2797): gonadotropin releasing hormone 2 [K05252]
- GNRHR (2798): gonadotropin releasing hormone receptor [K04280]
- PLA2G4D (283748): phospholipase A2 group IVD [K16342; EC 3.1.1.4]
- GRB2 (2885): growth factor receptor bound protein 2 [K04364]
- HRAS (3265): HRas proto-oncogene, GTPase [K02833]
- ITPR1 (3708): inositol 1,4,5-trisphosphate receptor type 1 [K04958]
- ITPR2 (3709): inositol 1,4,5-trisphosphate receptor type 2 [K04959]
- ITPR3 (3710): inositol 1,4,5-trisphosphate receptor type 3 [K04960]
- JUN (3725): Jun proto-oncogene, AP-1 transcription factor subunit [K04448]
- KRAS (3845): KRAS proto-oncogene, GTPase [K07827]
- LHB (3972): luteinizing hormone subunit beta [K08521]
- MAP3K1 (4214): mitogen-activated protein kinase kinase kinase 1 [K04416; EC 2.7.11.25]
- MAP3K3 (4215): mitogen-activated protein kinase kinase kinase 3 [K04421; EC 2.7.11.25]
- MAP3K4 (4216): mitogen-activated protein kinase kinase kinase 4 [K04428; EC 2.7.11.25]
- MMP2 (4313): matrix metallopeptidase 2 [K01398; EC 3.4.24.24]
- MMP14 (4323): matrix metallopeptidase 14 [K07763; EC 3.4.24.80]
- ATF4 (468): activating transcription factor 4 [K04374]
- NRAS (4893): NRAS proto-oncogene, GTPase [K07828]
- CALML5 (51806): calmodulin like 5 [K02183]
- PLA2G4A (5321): phospholipase A2 group IVA [K16342; EC 3.1.1.4]
- PLCB2 (5330): phospholipase C beta 2 [K05858; EC 3.1.4.11]
- PLCB3 (5331): phospholipase C beta 3 [K05858; EC 3.1.4.11]
- PLCB4 (5332): phospholipase C beta 4 [K05858; EC 3.1.4.11]
- PLD1 (5337): phospholipase D1 [K01115; EC 3.1.4.4]
- PLD2 (5338): phospholipase D2 [K01115; EC 3.1.4.4]
- PRKACA (5566): protein kinase cAMP-activated catalytic subunit alpha [K04345; EC 2.7.11.11]
- PRKACB (5567): protein kinase cAMP-activated catalytic subunit beta [K04345; EC 2.7.11.11]
- PRKACG (5568): protein kinase cAMP-activated catalytic subunit gamma [K04345; EC 2.7.11.11]
- PRKCA (5578): protein kinase C alpha [K02677; EC 2.7.11.13]
- PRKCB (5579): protein kinase C beta [K02677, K19662; EC 2.7.11.13, 2.7.11.13]
- PRKCD (5580): protein kinase C delta [K06068; EC 2.7.11.13]
- MAPK1 (5594): mitogen-activated protein kinase 1 [K04371; EC 2.7.11.24]
- MAPK3 (5595): mitogen-activated protein kinase 3 [K04371; EC 2.7.11.24]
- MAPK7 (5598): mitogen-activated protein kinase 7 [K04464; EC 2.7.11.24]
- MAPK8 (5599): mitogen-activated protein kinase 8 [K04440; EC 2.7.11.24]
- MAPK11 (5600): mitogen-activated protein kinase 11 [K04441; EC 2.7.11.24]
- MAPK9 (5601): mitogen-activated protein kinase 9 [K04440; EC 2.7.11.24]
- MAPK10 (5602): mitogen-activated protein kinase 10 [K04440; EC 2.7.11.24]
- MAPK13 (5603): mitogen-activated protein kinase 13 [K04441; EC 2.7.11.24]
- MAP2K1 (5604): mitogen-activated protein kinase kinase 1 [K04368; EC 2.7.12.2]
- MAP2K2 (5605): mitogen-activated protein kinase kinase 2 [K04369; EC 2.7.12.2]
- MAP2K3 (5606): mitogen-activated protein kinase kinase 3 [K04432; EC 2.7.12.2]
- MAP2K6 (5608): mitogen-activated protein kinase kinase 6 [K04433; EC 2.7.12.2]
- MAP2K7 (5609): mitogen-activated protein kinase kinase 7 [K04431; EC 2.7.12.2]
- RAF1 (5894): Raf-1 proto-oncogene, serine/threonine kinase [K04366; EC 2.7.11.1]
- MAPK12 (6300): mitogen-activated protein kinase 12 [K04441; EC 2.7.11.24]
- MAP2K4 (6416): mitogen-activated protein kinase kinase 4 [K04430; EC 2.7.12.2]
- SOS1 (6654): SOS Ras/Rac guanine nucleotide exchange factor 1 [K03099]
- SOS2 (6655): SOS Ras/Rho guanine nucleotide exchange factor 2 [K03099]
- SRC (6714): SRC proto-oncogene, non-receptor tyrosine kinase [K05704; EC 2.7.10.2]
- CACNA1C (775): calcium voltage-gated channel subunit alpha1 C [K04850]
- CACNA1D (776): calcium voltage-gated channel subunit alpha1 D [K04851]
- CACNA1F (778): calcium voltage-gated channel subunit alpha1 F [K04853]
- CACNA1S (779): calcium voltage-gated channel subunit alpha1 S [K04857]
- CALM1 (801): calmodulin 1 [K02183]
- CALM2 (805): calmodulin 2 [K02183]
- CALM3 (808): calmodulin 3 [K02183]
- CALML3 (810): calmodulin like 3 [K02183]
- CAMK2A (815): calcium/calmodulin dependent protein kinase II alpha [K04515; EC 2.7.11.17]
- CAMK2B (816): calcium/calmodulin dependent protein kinase II beta [K04515; EC 2.7.11.17]
- CAMK2D (817): calcium/calmodulin dependent protein kinase II delta [K04515; EC 2.7.11.17]
- CAMK2G (818): calcium/calmodulin dependent protein kinase II gamma [K04515; EC 2.7.11.17]
- PLA2G4C (8605): phospholipase A2 group IVC [K16342; EC 3.1.1.4]
- JMJD7-PLA2G4B (8681): JMJD7-PLA2G4B readthrough [K16342; EC 3.1.1.4]
- CALML4 (91860): calmodulin like 4 [K02183]
- CDC42 (998): cell division cycle 42 [K04393]

## Compounds on the reference map, across all species
Calcium cation; Diacylglycerol; Arachidonate; Phosphatidate; 3',5'-Cyclic AMP; D-myo-Inositol 1,4,5-trisphosphate

## Network elements
- GnRH-GnRHR-PLCB-PKC signaling pathway (N00873): GNRH1/2 -> GNRHR -> (GNAQ,GNA11) -> PLCB -> (Ca2+,DAG) -> PKC -> RAF1 -> MEK -> ERK -> ELK1 => (LHB,CGA,FSHB)

## Drugs
- Goserelin acetate (JP18/USP); Gonadorelin hydrochloride (USP); Leuprolide acetate (USP); Nafarelin acetate (USAN); Cetrorelix acetate (JAN/USAN); Buserelin acetate (JAN/USAN); Histrelin acetate; Histrelin (USAN/INN); Abarelix (USAN/INN); Gonadorelin diacetate (JP18); Detirelix acetate (USAN); Ganirelix acetate (JAN/USAN); Gonadorelin acetate (USP); Goserelin (USAN/INN); Iturelix (USAN/INN); Lutrelin acetate (USAN); Prazarelix acetate (USAN); Triptorelin (USAN/INN); Triptorelin pamoate (USAN); Buserelin (INN); Cetrorelix (INN); Fertirelin (INN); Ganirelix (INN); Gonadorelin (INN); Leuprolide (USAN); Nafarelin (INN); Degarelix acetate (USAN); Triptorelin acetate; Degarelix (INN/USAN); Elagolix (USAN/INN); Elagolix sodium (USAN); Degarelix acetate (JAN); Defactinib (USAN/INN); Relugolix (JAN/USAN/INN); Opigolix (USAN/INN); Linzagolix (USAN/INN); Linzagolix choline (JAN/USAN); Leuprolide mesylate (USAN)

## Related pathways
- MAPK signaling pathway; Calcium signaling pathway; cAMP signaling pathway; Cytokine-cytokine receptor interaction; Neuroactive ligand-receptor interaction

## References
- Ruf F and Sealfon SC. Genomics view of gonadotrope signaling circuits. Trends Endocrinol Metab 15:331-8 (2004) doi:10.1016/j.tem.2004.07.008
- Harrison GS et al. Gonadotropin-releasing hormone and its receptor in normal and malignant cells. Endocr Relat Cancer 11:725-48 (2004) doi:10.1677/erc.1.00777
- Pawson AJ and McNeilly AS. The pituitary effects of GnRH. Anim Reprod Sci 88:75-94 (2005) doi:10.1016/j.anireprosci.2005.05.010
- DeGroot LJ and Jameson JL (ed). Endocrinology (Fifth edition) Elsevier Saunders (2006)
- Naor Z et al. Activation of MAPK cascades by G-protein-coupled receptors: the case of gonadotropin-releasing hormone receptor. Trends Endocrinol Metab 11:91-9 (2000) doi:10.1016/S1043-2760(99)00232-5
- Ruf F et al. Structure of the GnRH receptor-stimulated signaling network: insights from genomics. Front Neuroendocrinol 24:181-99 (2003) doi:10.1016/S0091-3022(03)00027-X
- Farshori PQ et al. Activation and nuclear translocation of PKCdelta, Pyk2 and ERK1/2 by gonadotropin releasing hormone in HEK293 cells. J Steroid Biochem Mol Biol 85:337-47 (2003) doi:10.1016/S0960-0760(03)00226-7
- Shah BH and Catt KJ. Matrix metalloproteinases in reproductive endocrinology. Trends Endocrinol Metab 15:47-9 (2004) doi:10.1016/j.tem.2004.01.004
- Roelle S et al. Matrix metalloproteinases 2 and 9 mediate epidermal growth factor receptor transactivation by gonadotropin-releasing hormone. J Biol Chem 278:47307-18 (2003) doi:10.1074/jbc.M304377200
- Naor Z. Signaling by G-protein-coupled receptor (GPCR): studies on the GnRH receptor. Front Neuroendocrinol 30:10-29 (2009) doi:10.1016/j.yfrne.2008.07.001
